amino-acid racemase
KEGG ortholog K25317
Symbol: alr, bsrV
EC: 5.1.1.10

## Reactions catalysed
- L-Lysine <=> D-Lysine (R00460)
- L-Arginine <=> D-Arginine (R00567)
- L-Glutamine <=> D-Glutamine (R00579)
- L-Serine <=> D-Serine (R00589)
- L-Ornithine <=> D-Ornithine (R00672)
- L-Cysteine <=> D-Cysteine (R00903)

## Pathways
- Glycine, serine and threonine metabolism (map00260)
- Cysteine and methionine metabolism (map00270)
- Lysine degradation (map00310)
- D-Amino acid metabolism (map00470)
- Metabolic pathways (map01100)
- Microbial metabolism in diverse environments (map01120)

## Modules
- Lysine degradation, bacteria, L-lysine => D-lysine => succinate (M00960)

## Functional classification
- Enzymes > 5. Isomerases > 5.1  Racemases and epimerases > 5.1.1  Acting on amino acids and derivatives > 5.1.1.10  amino-acid racemase

## Cross-references
- COG: COG0787
- GO: 0047661

## References
- Radkov AD and Moe LA. Amino acid racemization in Pseudomonas putida KT2440. J Bacteriol 195:5016-24 (2013) doi:10.1128/JB.00761-13
- Espaillat A et al. Structural basis for the broad specificity of a new family of amino-acid racemases. Acta Crystallogr D Biol Crystallogr 70:79-90 (2014) doi:10.1107/S1399004713024838
- Matsui D and Oikawa T. Detection and function of the intramolecular disulfide bond in arginine racemase: an enzyme with broad substrate specificity. Chem Biodivers 7:1591-602 (2010) doi:10.1002/cbdv.200900258
